Ugt3a1 (MGI:MGI:2145969)
Organism: Mus musculus
Type: Gene Ontology causal activity model

Annotated activities:
- Ugt3a1 has UDP-glycosyltransferase activity [PMID 22621930]
- Ugt3a1 acts causally upstream of or within cellular response to genistein [PMID 22621930]